Activation of the NLRP3 Inflammasome
Effects of exercise on neuroinflammation in age-related neurodegenerative disorders. Yiping Su, et al. Eur J Med Res. 2025;30(NA). PMC12482578, F6

Activation of the NLRP3 Inflammasome. This diagram details the canonical and non-canonical pathways. The canonical pathway requires a priming signal (Signal 1) via NF-κB and an activation signal (Signal 2) from triggers like ATP or reactive oxygen species (ROS). This leads to caspase-1 activation, which cleaves Gasdermin D (GSDMD) to induce pyroptosis and processes pro-inflammatory cytokines IL-1β and IL-18 into their active forms

Candidate Homo sapiens genes, from OCR of the figure and alias matching: PANX1, MYD88, NLRP3, TRPC1, GSDMD
